Organism: Homo sapiens
Source: HPMR, subsubclass

Members (7):
1. GPR101, GPR146, GPR148, GPR152, GPR21, GPR61, LPAR6

Category: 7TM A - Orphan